Caption: WGM ameliorates oxidative stress in the hypothyroid model rats through activation of the cAMP/PKA signalling pathway
Paper: Wheat grain moxibustion ameliorates oxidative stress in PTU-induced hypothyroid rats via cAMP/PKA pathway activation. Jing Qin, et al. Front Endocrinol (Lausanne). 2025;16(NA). PMC12586185, F9
Pathway figure: Wheat grain moxibustion ameliorates oxidative stress in PTU-induced hypothyroid rats via cAMP/PKA pathway activation
